Candidate Homo sapiens genes, from OCR of the figure and alias matching: TRB, PDCD1, CD274, TRG, TRD, TRA

Caption: Mechanism of adaptive immune resistance in the blockade of PD-1/PD-L1 pathway.Notes: (A) Naive T cells around cancer cells were collected. (B) The TCR recognized and activated T cells with MHC, and besides, they induced T cells to express PD-1 and secrete IFN. (C) Local levels of IFN increased to induce PD-1 expression in cancer cells. PD-L1 and T-cell-expressed PD-1 recognized and generated an inhibitory signal, and as a result, the activated T cells lost their activity. (D) Application of PD-1/PD-L1 antibody drugs blocked the PD-1/PD-L1 signaling pathway and removed the inhibitory signal, allowing the T cells to attack the tumor cell.Abbreviations: TCR, T-cell receptor; MHC, major histocompatibility complex; IFN-γ, interferon γ; PD-1, programmed cell death 1; PD-L1, programmed cell death ligand 1; Anti-PD-1, antibody programmed cell death 1; anti-PD-L1, antibody programmed cell death ligand 1.
Paper: Inhibitors of the PD-1/PD-L1 axis for the treatment of head and neck cancer: current status and future perspectives. Xiongwen Ran, et al. Drug Des Devel Ther. 2017;11:2007-2014. PMC5501623, Figure 1
Pathway figure: Mechanism of adaptive immune resistance in the blockade of PD-1/PD-L1 pathway.Notes: (A) Naive T cells around cancer cells were collected
